UDP glucuronosyltransferases (UGT)
Class: enzyme

Members:
- UDP glucuronosyltransferase family 1 member A1: UGT1A1 (UDP glucuronosyltransferase family 1 member A1)